# argT-hisJQMP

Organism: Escherichia coli K-12 MG1655
Source: RegulonDB 14.5
Location: 2423736-2427791, reverse strand
Promoter sequences: the transcription start is the capital letter

Genes in order:
1. argT (b2310): lysine/arginine/ornithine ABC transporter periplasmic binding protein
2. hisJ (b2309): histidine ABC transporter periplasmic binding protein
3. hisQ (b2308): lysine/arginine/ornithine ABC transporter / histidine ABC transporter, membrane subunit HisQ
4. hisM (b2307): lysine/arginine/ornithine ABC transporter / histidine ABC transporter, membrane subunit HisM
5. hisP (b2306): lysine/arginine/ornithine ABC transporter / histidine ABC transporter, ATP binding subunit

Transcription units:
- hisJ, hisQ, hisM, hisP, from promoter hisJp (sigma70), start -49 from hisJ, sequence atacgtctaacggggcgggatattttgccttgatggtcaattttatggcacgataagtgtAacaaacctgtaaatattccc; activated by H-NS; repressed by ArgR-L-arginine. Weak evidence, PMID 17850814.
- argT, hisJ, hisQ, hisM, hisP, from promoter argTp (sigma54), start -58 from argT, sequence tatttaacgttgaatgttactgttgtcgtcaagatggcataagacctgcatgaaagagccTgcaaacacacaacacaatac; activated by NtrC phosphorylated dimer; repressed by ppGpp. Weak evidence, PMID 11121068.
